Transferred to 2.5.1.147 and 4.3.1.32
EC 2.5.1.77
Class: Transferases > Transferring alkyl or aryl groups, other than methyl groups > Transferring alkyl or aryl groups, other than methyl groups (only sub-subclass identified to date)

[Comment]
- Transferred entry: 7,8-didemethyl-8-hydroxy-5-deazariboflavin synthase. Now EC 2.5.1.147, 5-amino-6-(D-ribitylamino)uracil-L-tyrosine 4-methylphenol transferase and EC 4.3.1.32, 7,8-didemethyl-8-hydroxy-5-deazariboflavin synthase.

[History]
- EC 2.5.1.77 created 2010, deleted 2018
